enabled by cpt1b Drer
Organism: Danio rerio
Type: Gene Ontology causal activity model
Gene products: cpt1b

Activities:
1. activity of cpt1b [mutant phenotype: PMID 32720689]
   is causally upstream of or within energy homeostasis [mutant phenotype: PMID 32720689]